A lipid-related gene of Saccharomyces cerevisiae S288c (LIPID MAPS Proteome Database).

Function: Targets proteins containing a FFAT motif to endoplasmic reticulum membranes. Regulates phospholipid biosynthesis by modulating the subcellular localization of the transcriptional repressor OPI1. {ECO:0000269 PubMed:12727870, ECO:0000269 PubMed:15668246}.
Similarity: Belongs to the VAMP-associated protein (VAP) (TC 9.B.17) family
Similarity: Belongs to the VAMP-associated protein (VAP) (TC 9.B.17) family. {ECO:0000305}.
Similarity: Contains 1 MSP domain. {ECO:0000255 PROSITE- ProRule:PRU00132}.
Subcellular Location: Endoplasmic reticulum membrane; Single-pass type IV membrane protein. Nucleus membrane; Single-pass type IV membrane protein.
Subunit: Interacts with OPI1. {ECO:0000269 PubMed:12727870, ECO:0000269 PubMed:15455074}.
GO function: FFAT motif binding (IMP); phosphatidylinositol binding (IDA); structural molecule activity (IEA)
GO process: chromatin silencing at telomere (IMP); endoplasmic reticulum inheritance (IMP); endoplasmic reticulum membrane organization (IGI); endoplasmic reticulum polarization (IDA); negative regulation of transcription factor import into nucleus (IMP); phospholipid biosynthetic process (IMP); regulation of intracellular lipid transport (IMP); regulation of phosphatidylinositol dephosphorylation (IGI)
GO component: cellular bud tip (IDA); endoplasmic reticulum (IDA); integral component of endoplasmic reticulum membrane (IDA); nuclear envelope (IDA); nuclear membrane (IDA)
Domains: MSP domain; PapD-like; Vesicle-associated membrane-protein-associated protein

This is SCS2, Scs2p (Saccharomyces cerevisiae S288c).